Organism: Homo sapiens
Source: CORUM
Cell line: in vitro
Purification: x-ray crystallography
Reference: PMID 16885027

Subunits (2):
- RCOR1 (REST corepressor 1): REST corepressor 1
- KDM1A (lysine demethylase 1A): Lysine-specific histone demethylase 1A

Complex: LSD1-CoREST complex
CoREST endows LSD1 with the ability to demethylate nucleosomal substrates and protects LSD1 from proteasomal degradation in vivo.
Functions: nucleus; DNA topological change; histone demethylase activity; negative regulation of DNA-templated transcription; chromosome organization
